# Enolase (gene ENO, UniProt Q1JHQ6, HMDBP13157); also called 2-phospho-D-glycerate hydro-lyase, 2-phosphoglycerate dehydratase

Organism: Streptococcus pyogenes MGAS10270
EC: 4.2.1.11
Specific function: Catalyzes the reversible conversion of 2-phosphoglycerate into phosphoenolpyruvate. It is essential for the degradation of carbohydrates via glycolysis.
Domains: Enolase_C (PF00113), Enolase_N (PF03952)

## Pathways
Biosynthesis of amino acids (map01230); Biosynthesis of secondary metabolites (map01110); Carbon metabolism (map01200); glycolysis; Glycolysis / Gluconeogenesis (map00010); Methane metabolism (map00680); Microbial metabolism in diverse environments (map01120); RNA degradation (map03018)

## Gene Ontology
Biological process: glycolysis
Cellular component: cell surface; extracellular region; phosphopyruvate hydratase complex; cell wall
Molecular function: magnesium ion binding; phosphopyruvate hydratase activity

## References
PMID 16636287